A KEGG ortholog group

Reactions catalysed:
- UDP-N-acetyl-alpha-D-glucosamine <=> UDP-2-acetamido-4-dehydro-2,6-dideoxyglucose + H2O (R10266)

Pathways:
- O-Antigen nucleotide sugar biosynthesis (map00541)
- Teichoic acid biosynthesis (map00552)
- Metabolic pathways (map01100)
- Biosynthesis of nucleotide sugars (map01250)

Modules:
- UDP-QuiNAc biosynthesis, UDP-GlcNAc => UDP-QuiNAc (M01009)
- UDP-D-FucNAc biosynthesis, UDP-GlcNAc => UDP-D-FucNAc (M01032)
- UDP-yelosamine biosynthesis, UDP-GlcNAc => UDP-yelosamine (M01033)
- UDP-D-FucNAc4N biosynthesis, UDP-GlcNAc => UDP-D-FucNAc4N (M01037)

Functional classification:
- Enzymes > 4. Lyases > 4.2  Carbon-oxygen lyases > 4.2.1  Hydro-lyases > 4.2.1.135  UDP-N-acetylglucosamine 4,6-dehydratase (configuration-retaining)

This ortholog is UDP-N-acetylglucosamine 4,6-dehydratase.
KEGG ortholog K24300
Symbol: wbpM, wbgZ, aatA
EC: 4.2.1.135

Genes in model organisms:
- Pseudomonas aeruginosa PAO1: wbpM

Cross-references:
- COG: COG1086

References:
- Dean CR and Goldberg JB. The wbpM gene in Pseudomonas aeruginosa serogroup O17 resides on a cryptic copy of the serogroup O11 O antigen gene locus. FEMS Microbiol Lett 187:59-63 (2000) doi:10.1111/j.1574-6968.2000.tb09137.x
- Li T et al. In vitro biosynthesis and chemical identification of UDP-N-acetyl-d-quinovosamine (UDP-d-QuiNAc). J Biol Chem 289:18110-20 (2014) doi:10.1074/jbc.M114.555862
- Denapaite D et al. Biosynthesis of teichoic acids in Streptococcus pneumoniae and closely related species: lessons from genomes. Microb Drug Resist 18:344-58 (2012) doi:10.1089/mdr.2012.0026
